# MRPS7
Organism: Homo sapiens
Identifier: Q9Y2R9
Protein name: Small ribosomal subunit protein uS7m

Regulation collected from pathway and interaction resources:
- Signalling regulators without a cited paper, each activates MRPS7: EIF1, EIF1AX, EIF2S2, EIF5, EIF5B, EIF6, RPS6KB1 [Wang]
- Binding partners, no direction known: RPS6 [HINT, Wang; PMID 29568061, 33961781]

Intercellular roles and location: intracellular